LAMB1: innate immunity interactions
Curated in InnateDB. Organism: Homo sapiens.

CACNA1A interacts with LAMB1 (physical association). affinity chromatography technology, PMID 21078624; pull down, epithelial cell, embryonic kidney cell line, PMID 21078624
ERBB2IP physically interacts with LAMB1 (physical interaction). peptide array, PMID 15123239; unspecified method, PMID 15123239